MNXR152372: UDPglucose:hydroxyanthraquinone O-glucosyltransferase

Reaction: UDP + H(+) + glucosyloxyanthraquinone = UDP-alpha-D-glucose + 1-hydroxyanthraquinone
Mass and charge balanced.
EC numbers: 2.4.1.181 (hydroxyanthraquinone glucosyltransferase)

The same reaction in each source database:
- KEGG R04108 (UDPglucose:hydroxyanthraquinone O-glucosyltransferase): UDP-glucose + Hydroxyanthraquinone <=> UDP + Glucosyloxyanthraquinone
- ModelSEED rxn02874 (UDPglucose:hydroxyanthraquinone O-glucosyltransferase; R04108): UDP-glucose + Hydroxyanthraquinone = UDP + Glucosyloxyanthraquinone
